# Neuronal nicotinic acetylcholine receptor complex, alpha2-beta2
Organism: Gallus gallus
Complex Portal accession: CPX-179
Also called: neuronal nicotinic acetylcholine-gated ion channel complex; neuronal nicotinic acetylcholine-gated cation channel complex; neuronal nicotinic acetylcholine-gated receptor complex; neuronal nicotinic acetylcholine-gated receptor-channel complex; neuronal nicotinic cholinergic receptor complex, alpha2-beta2; neuronal acetylcholine receptor; alpha2-beta2; ionotropic acetylcholine receptor complex
Assembly: Heteropentamer

A ligand-gated ion channel receptor complex that is sensitive to endogenous achetylcholine and exogenous nicotinic agents. Ligand binding causes a conformational change of the receptor resulting in the formation of a pore that is permeable to Na+ and/or Ca2+ (inward) and K+ (outward) thereby depolarising the neuron. Mediates fast, short-lived synaptic transmission of neurotransmitters. Mainly found in optic lobe. Upregulated by pro-inflammatory cytokines, like TNF-alpha.

Properties: Pentamer with probable stoichiometry of 2:3 or 3:2. The alpha subunit always supplies the ‘plus’-side of the ligand binding interface and determines ligand affinity whilst any subunit can supply the ‘minus’-binding side which determines ligand selectivity. At least two ligand binding sides are present. Each subunit has four transmembrane domains and the transmembrane domains 2 line the channel influencing channel conductance and ion selectivity. Signal sequences guide cotranslational assembly in the ER membrane. Palmitoylation of cysteine residues during assembly influence cell-specific expression on the plasma membrane. N-linked, NH2-terminal glycosylation is required for insertion into the plasma membrane. Phosphorylation of the cytoplasmic loop regulates assembly, expression and function. MW ~290 kD for pentamer.

Gene Ontology: nicotinic acetylcholine-gated receptor-channel complex (GO:0005892); acetylcholine-gated cation channel activity (GO:0022848); membrane depolarization (GO:0051899); acetylcholine binding (GO:0042166)

Components:
- CHRNA2 processed chain (Neuronal acetylcholine receptor subunit alpha-2, UniProt P09480-PRO_0000000344)
- CHRNB2 processed chain (Neuronal acetylcholine receptor subunit beta-2, UniProt P09484-PRO_0000000382)

Ligands: nicotine (CHEBI:18723); acetylcholine (CHEBI:15355)
Disease: Susceptibility to nicotine dependence: Long term nicotine use can lead to neural adaptation either through post-translational upregulation of receptors at the plasma membrane, especially the high-affinity alpha4-beta2 type, or desensitisation or permanent inactivation affecting endogenous acetylcholine activation and pre-synaptic dopamine release.; Epilepsy
Evidence: biological system reconstruction evidence based on paralogy evidence used in manual assertion (ECO:0005546)
References: PMID 19126755, PMID 19481063, PMID 22309577, PMID 10353988, PMID 25460185, PMID 10908297